1,12-benzoperylene
Danio rerio, Comparative Toxicogenomics Database, MeSH C006718

Effects on cell and tissue processes:
- [1,12-benzoperylene affects larval behavior] which affects chemosensory behavior (PMID 29094189)
- 1,12-benzoperylene affects larval behavior (PMID 29094189)
- [1,12-benzoperylene affects larval behavior] which affects optomotor response (PMID 29094189)
